Candidate Homo sapiens genes, from OCR of the figure and alias matching: EGF, EGFR, STAT3

Caption: Proposed working model by which boehmenan exerted anti-proliferative activities in A431 cells. Boehmenan executed its anti-proliferative activities in 2 ways: by inhibiting STAT3 and p70S6 signaling pathways that ultimately suppressed EGF-mediated cell growth; and by disrupting mitochondrial function leading to apoptosis that indirectly repressed the proliferation of A431 cells.
Paper: Boehmenan, a Lignan From the Chinese Medicinal Plant Clematis armandii, Inhibits A431 Cell Growth via Blocking p70S6/S6 Kinase Pathway. Li-Long Pan, et al. Integr Cancer Ther. 2017 Sep;16(3):351-359. PMC5759931, F6
Pathway figure: Proposed working model by which boehmenan exerted anti-proliferative activities in A431 cells
